A KEGG ortholog group

## Pathways
* MAPK signaling pathway - fly (map04013)
* Osteoclast differentiation (map04380)
* T cell receptor signaling pathway (map04660)

## Functional classification
* KEGG Orthology (KO) > Brite Hierarchies > Protein families: metabolism > Protein kinases
* Enzymes > 2. Transferases > 2.7  Transferring phosphorus-containing groups > 2.7.10  Protein-tyrosine kinases > 2.7.10.2  non-specific protein-tyrosine kinase
* Protein kinases > Non-receptor tyrosine kinases > TEC family

This ortholog is tyrosine-protein kinase Tec.
KEGG ortholog K07364
Symbol: TEC
EC: 2.7.10.2

## Genes in model organisms
* Homo sapiens (human): TEC
* Mus musculus (house mouse): Tec
* Drosophila melanogaster (fruit fly): Btk
* Rattus norvegicus (rat): Tec
* Danio rerio (zebrafish): tec

## Cross-references
* GO: 0004715

## References
* Sato K et al. Molecular cloning and analysis of the human Tec protein-tyrosine kinase. Leukemia 8:1663-72 (1994) PMID:7934162
* Susaki K et al. Tec protein tyrosine kinase inhibits CD25 expression in human T-lymphocyte. Immunol Lett 127:135-42 (2010) doi:10.1016/j.imlet.2009.10.009
